Organism: Homo sapiens

Receptors in cell-cell communication lists:
FGFR2 (Fibroblast growth factor receptor 2): listed by LRdb, OmniPath ligrecextra; inhibition

Ligand: MAPK1
Protein name: Mitogen-activated protein kinase 1